Pyruvate Metabolism in Escherichia coli str. K-12 substr. W3110
Subsystem of iY75_1357, a genome-scale metabolic model of Escherichia coli str. K-12 substr. W3110. It holds 11 reactions and 36 genes.

1. Acetate kinase (ACKr), EC 2.7.2.15, 2.7.2.1
   Acetate + ATP <=> Acetyl phosphate + ADP  (cytosol)
   Genes: Y7U_RS16155 or Y7U_RS12030 or Y7U_RS09710
   Rhea 11354, 11355; KEGG R00315; MetaNetX MNXR95269

2. Phosphotransacetylase (PTAr), EC 2.3.1.8
   Acetyl-CoA + Phosphate <=> Acetyl phosphate + Coenzyme A  (cytosol)
   Genes: Y7U_RS12035 or Y7U_RS12810
   Rhea 19521, 19523; KEGG R00230; MetaNetX MNXR103319

3. Acetyl-CoA synthetase (ACS), EC 6.2.1.1
   Acetate + ATP + Coenzyme A => Acetyl-CoA + AMP + Diphosphate  (cytosol)
   Genes: Y7U_RS21155
   Rhea 23179, 23178; KEGG R00235; MetaNetX MNXR95413

4. Acetaldehyde dehydrogenase (acetylating) (ACALD), EC 1.2.1.10
   Acetaldehyde + Coenzyme A + Nicotinamide adenine dinucleotide <=> Acetyl-CoA + H+ + Nicotinamide adenine dinucleotide - reduced  (cytosol)
   Genes: Y7U_RS01810 or Y7U_RS06480
   Rhea 23290, 23291; KEGG R00228; MetaNetX MNXR95210

5. Pyruvate synthase (POR5)
   Coenzyme A + 2 Flavodoxin semi oxidized + Pyruvate <=> Acetyl-CoA + CO2 + 2 Flavodoxin reduced + H+  (cytosol)
   Genes: (Y7U_RS03545 and Y7U_RS07245) or (Y7U_RS15040 and Y7U_RS07245)
   MetaNetX MNXR103064

6. Alcohol dehydrogenase (ethanol) (ALCD2x), EC 1.1.1.71, 1.1.1.1
   Ethanol + Nicotinamide adenine dinucleotide <=> Acetaldehyde + H+ + Nicotinamide adenine dinucleotide - reduced  (cytosol)
   Genes: adhP [Y7U_RS07765] or Y7U_RS06480 or Y7U_RS01835
   Rhea 25292, 25290; KEGG R00754; MetaNetX MNXR95725

7. D-lactate dehydrogenase (LDH_D), EC 1.1.1.28
   D-Lactate + Nicotinamide adenine dinucleotide <=> H+ + Nicotinamide adenine dinucleotide - reduced + Pyruvate  (cytosol)
   Genes: Y7U_RS11145 or Y7U_RS07260
   Rhea 16370, 16371; KEGG R00704; MetaNetX MNXR101037

8. Pyruvate formate lyase (PFL), EC 2.3.1.54
   Coenzyme A + Pyruvate => Acetyl-CoA + Formate  (cytosol)
   Genes: (pflA [Y7U_RS04685] and Y7U_RS16145) or (pflD [Y7U_RS17280] and Y7U_RS17275) or ((pflA [Y7U_RS04685] and Y7U_RS16145) and Y7U_RS13460)
   Rhea 11847, 11845; KEGG R00212; MetaNetX MNXR102514

9. Formate-hydrogen lyase (FHL)
   Formate + H+ => CO2 + Hydrogen  (cytosol)
   Genes: (Y7U_RS21205 and (Y7U_RS12940 and Y7U_RS12945 and hycD [Y7U_RS12950] and Y7U_RS12955 and hyfE [Y7U_RS12960] and Y7U_RS12965 and Y7U_RS12970 and Y7U_RS12975 and Y7U_RS12980 and Y7U_RS12985)) or (Y7U_RS21205 and (Y7U_RS14130 and Y7U_RS14135 and Y7U_RS12970 and hycD [Y7U_RS14145] and Y7U_RS14150 and Y7U_RS14155))
   Rhea 27611, 27610; MetaNetX MNXR99594 Closed in the default model.

10. Pyruvate flavodoxin oxidoreductase (PFOR), EC 1.2.7.-, 1.2.7.1
   Coenzyme A + Flavodoxin (oxidized) - obsolete + H+ + Pyruvate => Acetyl-CoA + CO2 + Flavodoxin (reduced) - obsolete  (cytosol)
   Genes: (Y7U_RS03545 and Y7U_RS07245) or (Y7U_RS15040 and Y7U_RS07245)
   KEGG R10866; MetaNetX MNXR102515

11. Oxaloacetate decarboxylase (OAADC), EC 4.1.1.3, 1.1.1.38, 1.1.1.40
   H+ + Oxaloacetate => CO2 + Pyruvate  (cytosol)
   Genes: Y7U_RS09715
   Rhea 15641, 15642; KEGG R00217; MetaNetX MNXR102097